EC 2.4.1.397: cyclic beta-1,2-glucan glucanotransferase

Reaction catalysed:
- Cyclizes part of a (1->2)-beta-D-glucan chain by formation of a (1->2)-beta-D-glucosidic bond
Comments:
- This enzyme is the cyclization domain of cyclic beta-1,2-glucan synthase.
- Enzymes from Brucella abortus and Thermoanaerobacter italicus were characterized.
- The cyclization domain of cyclic beta-1,2-glucan synthase is flanked by an N-terminal beta-1,2-glucosyltransferase domain (cf. EC 2.4.1.391) and a C-terminal beta-1,2-glucoside phosphorylase domain (cf. EC 2.4.1.333), with the former responsible for elongation and the latter for chain length control.
- The cyclization domain of T. italicus cyclizes linear oligosaccharides with a degree of polymerization (DP) of 21 or higher to produce cyclic glucans with DP 17 or higher.
- The cyclization domain also disproportionates linear beta-1,2-glucooligosaccharides without cycling.
- The entire cyclic beta-1,2-glucan synthase from B. abortus synthesizes cyclic beta-1,2-glucans with DP 17-22.
Class: Transferases (EC 2.-.-.-) > Glycosyltransferases (EC 2.4.-.-) > Hexosyltransferases (EC 2.4.1.-)
